Candidate Homo sapiens genes, from OCR of the figure and alias matching: GIP, GNAI2, C1QTNF1, ABCD1, ALDOA, AVP, ADH1A, ADH1B, ADH1C, ADH4, ADH5, ADH6, ADH7, ADHFE1

Caption: Metabolic engineering strategies for developing V. natriegens to produce 1,3-PDO. The deleted genes are shown with cross marks. A heterologous 1,3-PDO synthesis pathway is introduced by overexpressing genes encoding glycerol dehydratase (dhaBCE) and its activator (gdrAB) and a NADPH-dependent alcohol dehydrogenase (yqhD). A plasmid stabilization system is developed by deleting the chromosomal glpD gene encoding glycerol-3-phosphate dehydrogenase and expressing the corresponding gene in the expression vector
Paper: Development of a plasmid stabilization system in Vibrio natriegens for the high production of 1,3-propanediol and 3-hydroxypropionate. Ye Zhang, et al. Bioresour Bioprocess. 2021 Dec;8(1):125. PMC10992974, F1
Pathway figure: Development of a plasmid stabilization system in Vibrio natriegens for the high production of 1,3-propanediol and 3-hydroxypropionate
